Pathway figure: Therapy-induced developmental reprogramming of prostate cancer cells and acquired therapy resistance
Paper: Therapy-induced developmental reprogramming of prostate cancer cells and acquired therapy resistance. Mannan Nouri, et al. Oncotarget. 2017 Mar 21;8(12):18949-18967. PMC5386661, Figure 10
Automatic matches of the figure's words to Homo sapiens gene names (unchecked): AR, BMI1, OLIG2, MBP, TUBB3, GFAP, IBSP

Caption: Based on the outcomes of this study, we propose a model whereby androgen receptor pathway inhibition triggers a developmental reprogramming process that results in a metastable cancer stem-like state that resembles neural/neural crest stem cells. These N/NC stem-like cells may acquire features of differentiated N/NC derived cell lineages when placed into cell-specific differentiation mediums. Depending on the cellular microenvironment, these developmentally reprogrammed cells may transdifferentiate to neuroendocrine-like or other therapy resistant PCa cell types.
